# Dipipanone (BAN)
KEGG drug D12671

[Properties]
Formula: C24H31NO
Exact mass: 349.2406
Mol weight: 349.509

[Efficacy]
Analgesic (narcotic)

[Class]
Analgesic
DG01984  Opioid analgesics

[Classification]
Drug groups > Analgesic > DG01984  Opioid analgesics
Narcotics and psychotropics in Japan [br08308.html] > Narcotics by Control Act Article 2 Table 1 (74 substances)

[Cross-references]
CAS: 467-83-4
